Reaction: NADH + 2-Amino-4-hydroxy-6,7-dimethyldihydropteridine + H(+) = 6,7-Dimethyltetrahydropterin + NAD(+)
Mass and charge balanced.
Compounds:
- NADH (MNXM10; chebi:57945), C21H27N7O14P2, charge -2, SMILES NC(=O)C1=CN([C@@H]2O[C@H](COP(=O)([O-])OP(=O)([O-])OC[C@H]3O[C@@H](N4C=NC5=C4N=CN=C5N)[C@H](O)[C@@H]3O)[C@@H](O)[C@H]2O)C=CC1
- 2-Amino-4-hydroxy-6,7-dimethyldihydropteridine (MNXM164102; sabiorkM:23484), C8H11N5O, charge 0, SMILES CC1=NC2=C(NC(=N)N=C2O)NC1C
- H(+) (MNXM1; mnx:PROTON), H, charge 1, SMILES [H+]
- 6,7-Dimethyltetrahydropterin (MNXM164103; chebi:188218), C8H13N5O, charge 0, SMILES CC1NC2=C(NC1C)C(=O)NC(N)=N2
- NAD(+) (MNXM8; chebi:57540), C21H26N7O14P2, charge -1, SMILES NC(=O)C1=CC=C[N+]([C@@H]2O[C@H](COP(=O)([O-])OP(=O)([O-])OC[C@H]3O[C@@H](N4C=NC5=C4N=CN=C5N)[C@H](O)[C@@H]3O)[C@@H](O)[C@H]2O)=C1

The same reaction in each source database:
- SABIO-RK: NADH + H+ + 2-Amino-4-hydroxy-6,7-dimethyldihydropteridine = NAD+ + 2-Amino-4-hydroxy-6,7-dimethyltetrahydropteridine

Names: 6,7-dihydropteridine reductase
EC numbers: 1.5.1.34 (6,7-dihydropteridine reductase)
Source identifiers: SABIO-RK 9637
MetaNetX MNXR133865
